MNXR112587: R09150

Reaction: trichloroacetate (MNXM3108) = trichloroacetaldehyde (MNXM5313)
Not balanced or not checked.
EC numbers: 1.1.-.-

The same reaction in each source database:
- KEGG R09150: Chloral <=> Trichloroacetate
- ModelSEED rxn16012 (R09150): Chloral = Trichloroacetate
